Biosynthetic pathway of anthocyanin in PFSM and WFSM
Integrated metabolomic and transcriptomic analysis of the anthocyanin regulatory networks in Salvia miltiorrhiza Bge. flowers. Tao Jiang, et al. BMC Plant Biol. 2020;20:349. PMC7379815, F6
